Optimization of tamoxifen-induced gene regulation in cardiovascular research
Optimization of tamoxifen-induced gene regulation in cardiovascular research. Abitha Sukumaran, et al. J Cardiovasc Aging. ;2(2):21. PMC9022678, F1

Effects of tamoxifen and MerCreMer on cardiac function, phenotype and transcriptome. Tamoxifen inducible MerCreMer expression did not cause changes in cardiac function and histology in mice at four weeks of age. Nonetheless, small, but transient changes in cardiac transcriptome in response to tamoxifen and MerCreMer expression were observed. (A) Tamoxifen was injected at 14 days to Myh6-MerCreMer mice. Wild-type mice lacking Myh6-MerCreMer were used as controls. (B) Cardiac function was assessed by echocardiography at four weeks of age prior to the sacrifice of mice. Hearts were harvested to determine cardiac fibrosis, apoptosis and DNA damage. Cardiac transcriptome profile was also assessed in the hearts of these mice. (C) Modest, but transient increases in interferon response and TP53 pathway were observed.
